AMPK complex, alpha2-beta1-gamma3 variant
Organism: Mus musculus
Complex Portal accession: CPX-5857
Also called: AMPK complex; AMP-activated protein kinase complex
Assembly: Heterotrimer

Energy sensor serine/threonine kinase that plays a key role in regulating cellular energy metabolism. Energy stress manifests as a drop in the ratio of adenosine triphosphate (ATP) to AMP/ADP, which activates AMPK's kinase activity, allowing it to upregulate ATP-generating catabolic pathways and to reduce energy-consuming catabolic pathways and cellular programs: inhibits protein, carbohydrate and lipid biosynthesis, as well as cell growth and proliferation. AMPK acts via direct phosphorylation of metabolic enzymes, and by longer-term effects via phosphorylation of transcription regulators.

Properties: Heterotrimer consisting of a catalytic alpha-subunit (Prkaa1 or Prkaa2), a scaffolding beta-subunit (Prkab1 or Prkab2) and a regulatory gamma-subunit (Prkag1, Prkag2 or Prkag3) subunits. The beta scaffolding subunit mediates AMPK assembly by bridging alpha and gamma subunits. Alterations in AMP/ATP ratio are sensed by the gamma subunit through four cystathionine beta-synthase (CBS) motifs forming three AMP binding sites, two of which are exchangeable with ATP. The alpha catalytic subunit contains an N-terminal Ser/Thr kinase domain (KD), a putative autoinhibitory domain (AID) and a C-terminal region required for beta subunit binding. AMPK is activated (approximately 1000-fold) via phosphorylation of a conserved threonine in the activation loop of the KD by upstream protein kinases. Binding of AMP to the non-catalytic gamma subunit results in allosteric activation, inducing phosphorylation on Thr-172 of the alpha subunit.

Gene Ontology: AMP-activated protein kinase activity (GO:0004679); ATP binding (GO:0005524); nucleotide-activated protein kinase complex (GO:0031588); AMP binding (GO:0016208)

Components:
1. Prkag3 (5'-AMP-activated protein kinase subunit gamma-3, UniProt Q8BGM7), 1 copy
2. Prkaa2 (5'-AMP-activated protein kinase catalytic subunit alpha-2, UniProt Q8BRK8), 1 copy
3. Prkab1 (5'-AMP-activated protein kinase subunit beta-1, UniProt Q9R078), 1 copy

EC: 2.7.11.1
Rhea reactions: RHEA:46608
ChEMBL targets: CHEMBL4106159
Evidence: biological system reconstruction evidence based on homology evidence used in manual assertion (ECO:0005610)
References: PMID 25412657, PMID 30423971